Organism: Solanum tuberosum (Potato)

Sub-pathway: putrescine from N-carbamoylputrescine (amidase route)
Step 1 of 1: N-carbamoylputrescine amidase, gene CPA, UniProt Q3HVN1, EC 3.5.1.53
  N-carbamoylputrescine + H2O + 2 H(+) = putrescine + NH4(+) + CO2 [RHEA:22284]
  Function: Involved in polyamine biosynthesis.

Pathway: putrescine biosynthesis via agmatine pathway (amine and polyamine biosynthesis) in Solanum tuberosum (Potato).
